# CLL;NHL
Organism: Homo sapiens
Source: CancerGeneCensus, tumour types somatic

Members (3):
BCL2, BCL6, CCND2